MNXR181948: aldehyde dehydrogenase [NAD(P)+]

Reaction: NADH (MNXM10) + (11Z, 13E)-icosa-11,13-dienoate (MNXM30428) = isopimara-7,15-dienal (MNXM734844) + NAD(+) (MNXM8) + H2O (WATER)
Not balanced or not checked.
EC numbers: 1.2.1.5 (aldehyde dehydrogenase [NAD(P)(+)])

The same reaction in each source database:
- ModelSEED rxn36638 (aldehyde dehydrogenase [NAD(P)+]; ALDEHYDE-DEHYDROGENASE-NADORNOP+-RXN.c.metaexp.CPD-8728_CPD-9843_NAD_NADH; ALDH; aldehyde:NAD(P)+ oxidoreductase): H2O + NAD + 4 H+ + Isopimaradienal = NADH + (11Z,13E)-eicosadienoate
